# Cenobamate Drug Metabolism (PW132391)

Organism: Homo sapiens
Category: Metabolic

## Description
Cenobamate is a drug that is not metabolized by the human body as determined by current research and biotransformer analysis. Cenobamate passes through the liver and is then excreted from the body mainly through the kidney.

## Proteins
Solute carrier organic anion transporter family member 1B1 (SLCO1B1, Q9Y6L6)

## Compounds and other labels in the diagram
Liver

## References
PMID 29126136